Signed pathway graph from Reactome. Organism: Homo sapiens.

GINS complex is a complex of GINS1, GINS4, GINS2
Unwinding complex at replication fork is a complex of CDC45L, GINS complex, Mcm2-7 complex

Genes (4): CDC45, GINS1, GINS2, GINS4

Pathway: Unwinding of DNA